References for The Nucleobase/Ascorbate Transporter (NAT) or Nucleobase:Cation Symporter-2 (NCS2) Family (TC 2.A.40)
============================================================

Loh, K.D., P. Gyaneshwar, E. Markenscoff Papadimitriou, R. Fong, K.S. Kim, R. Parales, Z. Zhou, W. Inwood, and S. Kustu. (2006). A previously undescribed pathway for pyrimidine catabolism. Proc. Natl. Acad. Sci. U.S.A. 103: 5114-5119.
Andersen, P.S., D. Frees, R. Fast and B. Mygind (1995). Uracil uptake in Escherichia coli K-12: Isolation of uraA mutants and cloning of the gene. J. Bacteriol. 177: 2008—2013.
Argyrou, E,. V. Sophianopoulou, N. Schultes, and G. Diallinas. (2001). Functional characterization of a maize purine transporter by expression in Aspergillus nidulans. Plant Cell. 13: 953-964.
Brynestad, S., L.A. Iwanejko, G.S. Stewart and P.E. Granum (1994). A complex array of Hpr consensus DNA recognition sequences proximal to the enterotoxin gene in Clostridium perfringens type A. Microbiol. 140: 97—104.
Daruwala, R., J. Song, W.S. Koh, S.C. Rumsey, M. Levine (1999). Cloning and functional characterization of the human sodium-dependent vitamin C transporters hSVCT1 and hSVCT2. FEBS Lett. 460: 480-484.
de Koning, H. and G. Diallinas (2000). Nucleobase transporters. Molec. Memb. Biol. 75:75-94.
Diallinas, G., J. Valdez, V. Sophianopoulou, A. Rosa and C. Scazzocchio (1998). Chimeric purine transporters of Aspergillus nidulans define a domain critical for function and specificity conserved in bacterial, plant and metazoan homologues. EMBO J. 17: 3827-3837.
Diallinas, G., L. Gorfinkiel, H.N. Arst, Jr., G. Cecchetto and C. Scazzocchio (1995). Genetic and molecular characterization of a gene encoding a wide specificity purine permease of Aspergillus nidulans reveals a novel family of transporters conserved in prokaryotes and eukaryotes. J. Biol. Chem. 270: 8610—8622.
Ghim, S.Y. and J. Neuhard (1994). The pyrimidine biosynthesis operon of the thermophile Bacillus caldolyticus includes genes for uracil phosphoribosyltransferase and uracil permease. J. Bacteriol. 176: 3698—3707.
Godoy, A., V. Ormazabal, G. Moraga-Cid, F.A. Zuniga, P. Sotomayor, V. Barra, O. Vasquez, V. Montecinos, L. Mardones, C. Guzman, M. Villagran, L.G. Aguayo, S.A. Onate, A.M. Reyes, J.G. Carcamo, C.I. Rivas, and J.C. Vera. (2007). Mechanistic insights and functional determinants of the transport cycle of the ascorbic acid transporter SVCT2. Activation by sodium and absolute dependence on bivalent cations. J. Biol. Chem. 282: 615-624.
Gorfinkiel, L., G. Diallinas and C. Scazzocchio (1993). Sequence and regulation of the uapA gene encoding a uric acid-xanthine permease in the fungus Aspergillus nidulans. J. Biol. Chem. 268: 23376—23381.
Karatza, P. and S. Frillingos. (2006). Cloning and functional characterization of two bacterial members of the NAT/NCS2 family in Escherichia coli. Mol. Membr. Biol. 22: 251-261.
Karatza, P., P. Panos, E. Georgopoulou, and S. Frillingos. (2006). Cysteine-scanning analysis of the nucleobase-ascorbate transporter signature motif in YgfO permease of Escherichia coli: Gln-324 and Asn-325 are essential, and Ile-329-Val-339 form an α-helix. J. Biol. Chem. 281: 39881-39890.
Mackenzie, B., A.C. Illing, and M.A. Hediger. (2008). Transport model of the human Na+-coupled L-ascorbic acid (vitamin C) transporter SVCT1. Am. J. Physiol. Cell Physiol. 294: C451-459.
Martinussen, J., J. Schallert, B. Andersen and K. Hammer (2001). The pyrimidine operon pyrRPB-carA from Lactococcus lactis. J. Bacteriol. 183: 2785-2794.
Papakostas, K., E. Georgopoulou, and S. Frillingos. (2008). Cysteine-scanning analysis of putative helix XII in the YgfO xanthine permease: ILE-432 and ASN-430 are important. J. Biol. Chem. 283: 13666-13678.
Quinn, C.L., B.T. Stephenson and R.L. Switzer (1991). Functional organization and nucleotide sequence of the Bacillus subtilis pyrimidine biosynthetic operon. J. Biol. Chem. 266: 9113—9127.
Saier, M.H., Jr., B.H. Eng, S. Fard, J. Garg, D.A. Haggerty, W.J. Hutchinson, D.L. Jack, E.C. Lai, H.J. Liu, D.P. Nusinew, A.M. Omar, S.S. Pao, I.T. Paulsen, J.A. Quan, M. Sliwinski, T.-T. Tseng, S. Wachi and G.B. Young (1999). Phylogenetic characterization of novel transport protein families revealed by genome analyses. Biochim. Biophys. Acta 1422: 1-56.
Schultz, A.C., P. Nygaard and H.H. Saxild (2001). Functional analysis of 14 genes that constitute the purine catabolic pathway in Bacillus subtilis and evidence for a novel regulon controlled by the PucR transcription activator. J. Bacteriol. 183: 3293-3302.
Tsukaguchi, H., T. Tokui, B. Mackenzie, U.V. Berger, X.Z. Chen, Y. Wang, R.F. Brubaker, and M.A. Hediger. (1999). A family of mammalian Na+-dependent L-ascorbic acid transporters. Nature 399: 70-75.
Turner, R.J., Y. Lu and R.L. Switzer (1994). Regulation of the Bacillus subtilis pyrimidine biosynthetic (pyr) gene cluster by an autogenous transcriptional attenuation mechanism. J. Bacteriol. 176: 3708—3722.